Arf1 (MGI:MGI:99431)
GO-CAM causal activity model. Organism: Mus musculus.

Annotated activities:
- Arf1 has GTP binding [PMID 8947846]
- Arf1 acts causally upstream of or within protein transport [PMID 8947846]
- Arf1 acts causally upstream of or within vesicle-mediated transport [PMID 14728599]
Other statements:
- Arf1 (located in Golgi apparatus) [PMID 8947846]
- Arf1 (located in cytosol) [PMID 14728599]
- Arf1 (located in endomembrane system) [PMID 14728599]
- Arf1 (located in sarcomere) [PMID 14728599]